Relations of Homo sapiens MTMR3 in HumanCyc, through Pathway Commons
Pathway Commons derived these pairs by rule from the database's reactions. Any PMIDs belong to those reactions, and may not test the pair.

MTMR3 catalyses a step that precedes the step catalysed by OC90 [PMID 11676921]; PIGA [PMID 8900170, 9463366, 10944123, 11676921, 16162815, 19590496 and 2 more]; PIGC [PMID 8900170, 9463366, 10944123, 11676921, 16162815, 19590496 and 2 more]; PIGH [PMID 8900170, 9463366, 10944123, 11676921, 16162815, 19590496 and 2 more]; PIGP [PMID 8900170, 9463366, 10944123, 11676921, 16162815, 19590496 and 2 more]; PIGQ [PMID 8900170, 9463366, 10944123, 11676921, 16162815, 19590496 and 2 more]; PIGY [PMID 8900170, 9463366, 10944123, 11676921, 16162815, 19590496 and 2 more]; PLA2G1B [PMID 2925608, 7060561, 8300559, 9188469, 10224048, 10455175 and 19 more]; SELENOO [PMID 30270044]; TPST1 [PMID 9501187]; TPST2.